Receptor: Fzd2+Lrp6
Organism: Mus musculus

Ligands in cell-cell communication lists:
- Wnt1 (Proto-oncogene Wnt-1): listed by CellChatDB v2, LIANA mouse consensus; WNT signalling; secreted signaling; KEGG: mmu04310; PMID 23209147
- Wnt10a (Protein Wnt-10a): listed by CellChatDB v2, LIANA mouse consensus; WNT signalling; secreted signaling; KEGG: mmu04310; PMID 23209147
- Wnt10b (Protein Wnt-10b): listed by CellChatDB v2, LIANA mouse consensus; WNT signalling; secreted signaling; KEGG: mmu04310; PMID 23209147
- Wnt16 (Protein Wnt-16): listed by CellChatDB v2, LIANA mouse consensus; WNT signalling; secreted signaling; KEGG: mmu04310; PMID 23209147
- Wnt2 (Protein Wnt-2): listed by CellChatDB v2, LIANA mouse consensus; WNT signalling; secreted signaling; KEGG: mmu04310; PMID 23209147
- Wnt2b (Protein Wnt-2b): listed by CellChatDB v2, LIANA mouse consensus; WNT signalling; secreted signaling; KEGG: mmu04310; PMID 23209147
- Wnt3 (Proto-oncogene Wnt-3): listed by CellChatDB v2, LIANA mouse consensus; WNT signalling; secreted signaling; KEGG: mmu04310; PMID 23209147
- Wnt3a (Protein Wnt-3a): listed by CellChatDB v2, LIANA mouse consensus; WNT signalling; secreted signaling; KEGG: mmu04310; PMID 23209147
- Wnt4 (Protein Wnt-4): listed by CellChatDB v2, LIANA mouse consensus; WNT signalling; secreted signaling; KEGG: mmu04310; PMID 23209147
- Wnt6 (Protein Wnt-6): listed by CellChatDB v2, LIANA mouse consensus; WNT signalling; secreted signaling; KEGG: mmu04310; PMID 23209147
- Wnt7a (Protein Wnt-7a): listed by CellChatDB v2, LIANA mouse consensus; WNT signalling; secreted signaling; KEGG: mmu04310; PMID 23209147
- Wnt7b (Protein Wnt-7b): listed by CellChatDB v2, LIANA mouse consensus; WNT signalling; secreted signaling; KEGG: mmu04310; PMID 23209147
- Wnt8a (Protein Wnt-8a): listed by CellChatDB v2, LIANA mouse consensus; WNT signalling; secreted signaling; KEGG: mmu04310; PMID 23209147
- Wnt8b (Protein Wnt-8b): listed by CellChatDB v2, LIANA mouse consensus; WNT signalling; secreted signaling; KEGG: mmu04310; PMID 23209147
- Wnt9a (Protein Wnt-9a): listed by CellChatDB v2, LIANA mouse consensus; WNT signalling; secreted signaling; KEGG: mmu04310; PMID 23209147
- Wnt9b (Protein Wnt-9b): listed by CellChatDB v2, LIANA mouse consensus; WNT signalling; secreted signaling; KEGG: mmu04310; PMID 23209147
- Wnt5b (Protein Wnt-5b): listed by LIANA mouse consensus